Biosynthesis of 5aTHQ-9i, 5aTHQ-9n, 5aTHQ-10a, STAMs-9i and 1 more in Streptomyces nigrescens

Organism: Streptomyces nigrescens (NCBI taxon 1920)
Biosynthetic class: PKS
Locus: LC349994.1
Annotation: completeness unknown, quality questionable.

Compounds
5aTHQ-9i: C18H29N, 259.2299 Da; SMILES CC(C)CCCCCCC1=CC=CC2=C1CCCN2; structure evidence: NMR [doi:10.1039/c8ob02846j]; database ids npatlas:NPA019188
5aTHQ-9n: C18H29N, 259.2299 Da; SMILES CCCCCCCCCC1=CC=CC2=C1CCCN2; structure evidence: NMR [doi:10.1039/c8ob02846j]; database ids npatlas:NPA002245
5aTHQ-10a: C19H31N, 273.2456 Da; SMILES C[C@@H](CC)CCCCCCC1=CC=CC2=C1CCCN2; structure evidence: NMR [doi:10.1039/c8ob02846j]; Mass spectrometry [doi:10.1039/c8ob02846j]; database ids npatlas:NPA017164
STAMs-9i: C18H35NO2, 297.2667 Da; SMILES O[C@H]1C[C@]2(O[C@H](CCCCCCC(C)C)C1)NCCCC2; structure evidence: Mass spectrometry [doi:10.1039/c8ob02846j]
STAMs-9n: C18H35NO2, 297.2667 Da; SMILES O[C@H]1C[C@]2(O[C@H](CCCCCCCCC)C1)NCCCC2; structure evidence: Mass spectrometry [doi:10.1039/c8ob02846j]

Genes, in cluster order
BBG06137.1 (353 aa, + strand)
BBG06138.1 (215 aa, + strand). predicted role: regulatory
BBG06139.1 (392 aa, + strand). predicted role: biosynthetic, additional; domains p450
BBG06140.1 (64 aa, + strand). predicted role: other
BBG06141.1 (397 aa, + strand). predicted role: biosynthetic, additional; domains Pyr_redox_2
BBG06142.1 (61 aa, + strand)
stmA (BBC20645.1; 192 aa, + strand): acyl carrier protein. predicted role: biosynthetic, additional; domain order PP-binding
stmB (BBC20646.1; 436 aa, + strand): beta-ketoacyl synthase. predicted role: biosynthetic, additional; domain order PKS_KS(Iterative-KS)
stmC (BBC20647.1; 398 aa, + strand): beta-ketoacyl synthase. predicted role: biosynthetic, additional; domains ketoacyl-synt
stmD (BBC20648.1; 428 aa, + strand): beta-ketoacyl synthase. predicted role: biosynthetic, additional; domain order PKS_KS(Iterative-KS)
stmE (BBC20649.1; 463 aa, + strand): beta-ketoacyl synthase. predicted role: biosynthetic, additional; domain order PKS_KS(Modular-KS)
stmF (BBC20650.1; 961 aa, + strand): aminotransferase class III. predicted role: biosynthetic, additional; domain order Aminotran_3
stmG (BBC20651.1; 248 aa, + strand): enoyl-(acyl carrier protein) reductase. predicted role: biosynthetic, additional; domain order PKS_KR
stmH (BBC20652.1; 276 aa, + strand): enoyl-(acyl carrier protein) reductase. predicted role: biosynthetic, additional; domain order PKS_KR
stmI (BBC20653.1; 298 aa, + strand): thioesterase. predicted role: biosynthetic, additional; domain order Thioesterase

References: PMID 30629078, doi:10.1039/c8ob02846j